# CtcM (ctcM)

Organism: not recorded
EC: 1.3.98.4   

## Reactions catalysed
5a,11a-Dehydrooxytetracycline + Reduced coenzyme F420 <=> Oxytetracycline + Coenzyme F420
5a,11a-Dehydrotetracycline + Reduced coenzyme F420 <=> Coenzyme F420 + Tetracycline